# References for The Reovirus Viroporin VP10 (RVP10) Family (TC 1.A.92)

Yuan, Y., D. Fan, S. Zhu, J. Yang, and J. Chen. (2017). Identification and characterization of host cell proteins interacting with Scylla serrata reovirus non-structural protein p35. Virus Genes 53: 317-322.
Zhang, Z., Y. Yuan, D. Fan, J. Yang, Z. Mao, Y. Yan, and J. Chen. (2015). Scylla serrata reovirus p35 protein expressed in Escherichia coli cells alters membrane permeability. Virus Genes 51: 69-76.